propanoyl-CoA:electron-transfer flavoprotein 2,3-oxidoreductase
KEGG reaction R04432

Equation
Electron-transferring flavoprotein + Propanoyl-CoA <=> Reduced electron-transferring flavoprotein + Propenoyl-CoA

Compounds
* Propanoyl-CoA (C00100, C24H40N7O17P3S)
* Propenoyl-CoA (C00894, C24H38N7O17P3S)
* Electron-transferring flavoprotein (C04253)
* Reduced electron-transferring flavoprotein (C04570)

Substrate-product pairs
* Propanoyl-CoA / Propenoyl-CoA (RC00095)

Pathways
* beta-Alanine metabolism (map00410)
* Propanoate metabolism (map00640)
* Metabolic pathways (map01100)
* Carbon metabolism (map01200)

Modules
* Malonate semialdehyde pathway, propanoyl-CoA => acetyl-CoA (M00013)

Enzymes
* 1.3.99.3 Transferred to (EC 1.3.8.1)

Orthologs
* butyryl-CoA dehydrogenase (ACADS, bcd, K00248): human ACADS

Cross-references
* RHEA: 31290
